[methionine synthase] reductase
Rhea reaction RHEA:23908

Enzyme classification: EC 1.16.1.8, [methionine synthase] reductase
Equation: 2 methylcob(III)alamin-[methionine synthase] + 2 S-adenosyl-L-homocysteine + NADP(+) + H(+) = 2 cob(II)alamin-[methionine synthase] + 2 S-adenosyl-L-methionine + NADPH
Participants:
- 2 x methylcob(III)alamin-[methionine synthase]: GENERIC:14714; reactive part methylcob(III)alamin (CHEBI:28115)
- 2 x S-adenosyl-L-homocysteine [S-adenosyl-L-homocysteine zwitterion]: CHEBI:57856; formula C14H20N6O5S, charge 0; SMILES Nc1ncnc2c1ncn2[C@@H]1O[C@H](CSCC[C@H]([NH3+])C(=O)[O-])[C@@H](O)[C@H]1O
- NADP(+) [NADP(3−)]: CHEBI:58349; formula C21H25N7O17P3, charge -3; SMILES NC(=O)c1ccc[n+]([C@@H]2O[C@H](COP(=O)([O-])OP(=O)([O-])OC[C@H]3O[C@@H](n4cnc5c(N)ncnc54)[C@H](OP(=O)([O-])[O-])[C@@H]3O)[C@@H](O)[C@H]2O)c1
- H(+) [hydron]: CHEBI:15378; formula H, charge 1; SMILES [H+]
- 2 x cob(II)alamin-[methionine synthase]: GENERIC:14715; reactive part cob(II)alamin (CHEBI:16304)
- 2 x S-adenosyl-L-methionine [S-adenosyl-L-methionine zwitterion]: CHEBI:59789; formula C15H23N6O5S, charge 1; SMILES C[S+](CC[C@H]([NH3+])C(=O)[O-])C[C@H]1O[C@@H](n2cnc3c(N)ncnc32)[C@H](O)[C@@H]1O
- NADPH [NADPH(4−)]: CHEBI:57783; formula C21H26N7O17P3, charge -4; SMILES NC(=O)C1=CN([C@@H]2O[C@H](COP(=O)([O-])OP(=O)([O-])OC[C@H]3O[C@@H](n4cnc5c(N)ncnc54)[C@H](OP(=O)([O-])[O-])[C@@H]3O)[C@@H](O)[C@H]2O)C=CC1
Reaction SMILES (left to right): [H][C@]12[C@H](CC(N)=O)[C@@]3(C)CCC(=O)NC[C@@H](C)OP(=O)([O-])O[C@H]4[C@@H](O)[C@H](O[C@@H]4CO)N4/C=[N+](\C5=CC(C)=C(C)C=C54)[Co-3]456(C)N1C3=C(C)C1=[N+]4/C(=C\C3=[N+]5/C(=C(/C)C4=[N+]6[C@]2(C)[C@@](C)(CC(N)=O)[C@@H]4CCC(N)=O)[C@@](C)(CC(N)=O)[C@@H]3CCC(N)=O)C(C)(C)[C@@H]1CCC(N)=O.[H][C@]12[C@H](CC(N)=O)[C@@]3(C)CCC(=O)NC[C@@H](C)OP(=O)([O-])O[C@H]4[C@@H](O)[C@H](O[C@@H]4CO)N4/C=[N+](\C5=CC(C)=C(C)C=C54)[Co-3]456(C)N1C3=C(C)C1=[N+]4/C(=C\C3=[N+]5/C(=C(/C)C4=[N+]6[C@]2(C)[C@@](C)(CC(N)=O)[C@@H]4CCC(N)=O)[C@@](C)(CC(N)=O)[C@@H]3CCC(N)=O)C(C)(C)[C@@H]1CCC(N)=O.NC1=NC=NC2=C1N=CN2[C@@H]1O[C@H](CSCC[C@H]([NH3+])C(=O)[O-])[C@@H](O)[C@H]1O.NC1=NC=NC2=C1N=CN2[C@@H]1O[C@H](CSCC[C@H]([NH3+])C(=O)[O-])[C@@H](O)[C@H]1O.NC(=O)C1=CC=C[N+]([C@@H]2O[C@H](COP(=O)([O-])OP(=O)([O-])OC[C@H]3O[C@@H](N4C=NC5=C4N=CN=C5N)[C@H](OP(=O)([O-])[O-])[C@@H]3O)[C@@H](O)[C@H]2O)=C1.[H+]>>[H][C@]12[C@H](CC(N)=O)[C@@]3(C)CCC(=O)NC[C@@H](C)OP(=O)([O-])O[C@H]4[C@@H](O)[C@H](O[C@@H]4CO)N4/C=[N+](\C5=CC(C)=C(C)C=C54)[Co-3]456N1/C3=C(/C)C1=[N+]4/C(=C\C3=[N+]5/C(=C(/C)C4=[N+]6[C@]2(C)[C@@](C)(CC(N)=O)[C@@H]4CCC(N)=O)[C@@](C)(CC(N)=O)[C@@H]3CCC(N)=O)C(C)(C)[C@@H]1CCC(N)=O.[H][C@]12[C@H](CC(N)=O)[C@@]3(C)CCC(=O)NC[C@@H](C)OP(=O)([O-])O[C@H]4[C@@H](O)[C@H](O[C@@H]4CO)N4/C=[N+](\C5=CC(C)=C(C)C=C54)[Co-3]456N1/C3=C(/C)C1=[N+]4/C(=C\C3=[N+]5/C(=C(/C)C4=[N+]6[C@]2(C)[C@@](C)(CC(N)=O)[C@@H]4CCC(N)=O)[C@@](C)(CC(N)=O)[C@@H]3CCC(N)=O)C(C)(C)[C@@H]1CCC(N)=O.C[S+](CC[C@H]([NH3+])C(=O)[O-])C[C@H]1O[C@@H](N2C=NC3=C2N=CN=C3N)[C@H](O)[C@@H]1O.C[S+](CC[C@H]([NH3+])C(=O)[O-])C[C@H]1O[C@@H](N2C=NC3=C2N=CN=C3N)[C@H](O)[C@@H]1O.NC(=O)C1=CN([C@@H]2O[C@H](COP(=O)([O-])OP(=O)([O-])OC[C@H]3O[C@@H](N4C=NC5=C4N=CN=C5N)[C@H](OP(=O)([O-])[O-])[C@@H]3O)[C@@H](O)[C@H]2O)C=CC1
Status: approved, chemically balanced.
Gene Ontology function: GO:0030586 [methionine synthase] reductase (NADPH) activity
Cross-references: MetaCyc 2.1.1.135-RXN; KEGG R05182

Enzymes curated in Swiss-Prot (5 proteins, 5 organisms):
- Homo sapiens (Human): MTRR, Methionine synthase reductase (Q9UBK8; physiological direction right-to-left; experimental; PMID:17892308)
- Bos taurus (Bovine): MTRR, Methionine synthase reductase (Q4JIJ2; by similarity)
- Caenorhabditis elegans: mtrr-1, Methionine synthase reductase (Q17574; by similarity)
- Mus musculus (Mouse): Mtrr, Methionine synthase reductase (Q8C1A3; by similarity)
- Rattus norvegicus (Rat): Mtrr, Methionine synthase reductase (Q498R1; physiological direction right-to-left; by similarity)

Literature: PMID:12416982, PMID:9501215, PMID:11466310
